Text mining of the figure suggests these Homo sapiens genes: VCAM1, ICAM1, TNF, ZEB1, MMP2, FN1, CDH2, CTNNB1

Caption: Mechanism of action of multifunctional FYD in preventing cancer metastasis. FYD interrupts adhesion of CTCs to vascular endothelium by suppressing CAMs through inhibition of the TNF-α-stimulated NF-кB signal pathways in endothelial cells. Additionally, FYD reduces motility of CTCs by regulating EMT, PI3K/AKT and FAK signaling pathways, thereby the inhibiting transendothelial migration (extravasation) of CTCs. Furthermore, FYD enhances anti-cancer immune responses by substantially increasing the subsets of Tc and NK cells in the peripheral immune system. The combined effects of FYD resulted in the continuous exposure of CTCs to the hostile microenvironment of the bloodstream, rendering them susceptible to death induced by anoikis, shear stress, and immune elimination
Paper: Fuyuan decoction prevents nasopharyngeal carcinoma metastasis by inhibiting circulating tumor cells/ endothelial cells interplay and enhancing anti-cancer immune response. Yuying Ye, et al. Front Pharmacol. 2024;15(NA). PMC11084272, F7
Pathway figure: Action of multifunctional FYD in preventing cancer metastasis
